Pathway figure: IGF signalling pathway alterations occurring in cisplatin‐resistant TGCT
Paper: IGF signalling in germ cells and testicular germ cell tumours: roles and therapeutic approaches. J. Selfe, et al. Andrology. 2019 Jul;7(4):536-544. PMC6771568, Figure 2
Text mining of the figure suggests these Homo sapiens genes: PDGFB, IGF1R, PDGFRB, PIK3CA, PTEN, AKT1

Caption: IGF signalling pathway alterations occurring in cisplatin‐resistant TGCT. Several alterations in the IGF signalling pathway have been documented in cisplatin‐resistant TGCT. PIK3CA and AKT1 activating mutations have been found exclusively in resistant tumours. PTEN loss is a frequent event occurring early in TGCT evolution. Cisplatin‐resistant cells demonstrate overexpression of AKT and phospho‐AKT levels in comparison with their sensitive counterparts, which results in increased translocation of p21 to the cytoplasm where it can inhibit apoptosis. IGF1R overexpression was seen in an acquired model of resistance. Interestingly, PDGFRβ has also been shown to contribute to cisplatin resistance via PI3K/AKT signalling with overexpression of PDGF‐β.
